Automatic matches of the figure's words to Homo sapiens gene names (unchecked): CIT, ASPM, MAL

Caption: MOMA analysis identifies double-gene knockouts in primary metabolism that funnel carbon toward DHA. As per one MOMA prediction, engineering the FyDHA strain by knocking out two genes (1: OAC1 or YKL120W, which codes for an oxaloacetate transporter and 2: AAT1 or YKL106W, which codes for an aspartate aminotransferase) should result in 4.2 mol DHA per 100 mol of glucose, which amounts to a ~70-fold increase as compared to our current yield and translates to ~18% of the theoretical yield of DHA from glucose. This metabolic map depicts the mechanism by which these two deletions accomplish the flux redirection. Red arrows indicate decreased flux and green arrows indicate increase in flux relative to our (control) DHA-producing strain; arrow thicknesses and numbers alongside the arrows represent flux differences between the baseline strain FyDHA’ and the double-gene knockout strain are in arbitrary units. On the basis of the 13C isotopomer results, FBA predicted that our control strain loses a significant amount of mitochondrial acetyl-CoA (ACoAm) to CO2 through a cyclic, cytosolic pathway that contains most steps of the TCA cycle. Knocking out YKL120W and YKL106W breaks this cycle while not significantly affecting biomass production, thus allowing ACoAm to be diverted toward downstream pathways including DHA biosynthesis.
Paper: Metabolic analyses elucidate non-trivial gene targets for amplifying dihydroartemisinic acid production in yeast. Ashish Misra, et al. Front Microbiol. 2013;4:200. PMC3724057, F7
Pathway figure: MOMA analysis identifies double-gene knockouts in primary metabolism that funnel carbon toward DHA
